Organism: Saccharomyces cerevisiae S288C
Location: Membrane; Multi-pass membrane protein
General function: Involved in transmembrane transporter activity
Specific function: Probable glucose transporter

## Metabolites
D-Glucose; D-Fructose; hydron; D-Mannose

## Gene Ontology
Component: cell part; membrane; membrane part; intrinsic to membrane; integral to membrane
Function: transporter activity; transmembrane transporter activity; substrate-specific transmembrane transporter activity
Process: transmembrane transport; establishment of localization; transport

## References
PMID 8091229, PMID 12872131, PMID 16847258, PMID 17287358, PMID 18407956

Protein: Probable glucose transporter HXT5 (HXT5, YHR096C, UniProt P38695)